Pathway figure: Possible site for alcohol-induced inhibition of muscle protein synthesis
Paper: Alcohol-induced decrease in muscle protein synthesis associated with increased binding of mTOR and raptor: Comparable effects in young and mature rats. Charles H Lang, et al. Nutr Metab (Lond). 2009;6:4-4. PMC2651172, Figure 7
Automatic matches of the figure's words to Homo sapiens gene names (unchecked): TSC2, TSC1, PDK1, RHEB, MTOR, EIF4E

Caption: Schematic of possible site for alcohol-induced inhibition of muscle protein synthesis. This paradigm illustrates the central role served by mTOR (mammalian target of rapamycin) at integrating the independent anabolic signals generated by IGF (insulin-like growth factor-I and the amino acid leucine. mTOR is present in a multimeric protein complex termed mTORC1 which consists of itself, raptor, PRAS40 (proline-rich Akt substrate) and GβL (G protein β-subunit-like protein/mLST8). In addition, a second protein complex exists (mTORC2) consisting of mTOR, GβL, rictor, and mSin1 (mammalian stress-activated protein kinase-interacting protein) and this complex is not shown because it does not appear to directly modulate protein synthesis. mTORC1 has kinase activity which phosphorylates both S6K (ribosomal protein S6 kinase)-1 and 4E-BP1 [eukarytoic initiation factor (eIF) 4E-binding protein-1]. The phosphorylation of 4E-BP1 results in the redistribution of eIF4E from an inactive eIF4E-4EBP1 complex to the active eIF4E-eIF4G complex which, along with other proteins, forms the functional eIF4F complex and stimulates mRNA translation. Present data indicates acute alcohol intoxication increases the association of mTOR and raptor suggesting a "closed" inhibitory confirmation which is consistent with the alcohol-induced decrease in 4E-BP1 and S6K1 phosphorylation. Other reports [] indicate alcohol does not alter phosphorylation of the IGF-I receptor or protein kinase B (PKB; aka Akt), or the formation of the tuberous sclerosis complex (TSC)-1/TSC-2. Although several possible mechanisms have been reported [,], the signal transduction pathway used by leucine to stimulate protein synthesis in skeletal muscle is poorly defined but is independent of PKB activation. Solid lines with arrow heads represent stimulation, whereas lines terminating in a perpendicular line represent inhibition. Numerous proteins and cofactors have been omitted from the diagram to simplify and improve clarity.
